MAFB
Type: protein
Organism: Homo sapiens
Identifier: Q9Y5Q3
Protein name: Transcription factor MafB

Curated causal relations that act on it:
GSK3A (Glycogen synthase kinase-3 alpha) up-regulates MAFB by phosphorylation.
  Evidence (PMID 18042454; Homo sapiens): We showed that c-maf and mafb, like mafa, are indeed phosphorylated by gsk-3/ we demonstrated that phosphorylation by gsk-3 is conserved among the large maf proteins. It couples ubiquitination/degradation and transcriptional activation and modulates maf biological activity.

GSK3B (Glycogen synthase kinase-3 beta) up-regulates MAFB by phosphorylation.
  Evidence (PMID 18042454; Homo sapiens): We showed that c-maf and mafb, like mafa, are indeed phosphorylated by gsk-3/ we demonstrated that phosphorylation by gsk-3 is conserved among the large maf proteins. It couples ubiquitination/degradation and transcriptional activation and modulates maf biological activity.

HOXD12 (Homeobox protein Hox-D12) down-regulates the activity of MAFB by binding.
  Evidence (PMID 11036080; in vitro): Hoxd12 and MHox, that interact with v-/c-Maf, using the phage display method. The Hox proteins also could associate with the other Maf protein family members, MafB, MafK, MafF, and MafG, but not with Jun and Fos. The Hox proteins negatively regulated the DNA binding, transactivation and cell-transforming abilities of Maf.

PRRX1 (Paired mesoderm homeobox protein 1) down-regulates the activity of MAFB by binding.
  Evidence (PMID 11036080; in vitro): Hoxd12 and MHox, that interact with v-/c-Maf, using the phage display method. The Hox proteins also could associate with the other Maf protein family members, MafB, MafK, MafF, and MafG, but not with Jun and Fos. The Hox proteins negatively regulated the DNA binding, transactivation and cell-transforming abilities of Maf.

GSK3A (Glycogen synthase kinase-3 alpha) down-regulates MAFB by phosphorylation.
  Evidence (PMID 18042454; Homo sapiens): We showed that c-maf and mafb, like mafa, are indeed phosphorylated by gsk-3/ we demonstrated that phosphorylation by gsk-3 is conserved among the large maf proteins. It couples ubiquitination/degradation and transcriptional activation and modulates maf biological activity.

GSK3B (Glycogen synthase kinase-3 beta) down-regulates MAFB by phosphorylation.
  Evidence (PMID 18042454; Homo sapiens): We showed that c-maf and mafb, like mafa, are indeed phosphorylated by gsk-3/ we demonstrated that phosphorylation by gsk-3 is conserved among the large maf proteins. It couples ubiquitination/degradation and transcriptional activation and modulates maf biological activity.